Chenodiol (cpd01663) in ModelSEED biochemistry

formula C24H39O4, charge -1, mass 391.0; SMILES C[C@H](CCC(=O)[O-])[C@H]1CC[C@H]2[C@@H]3[C@H](O)C[C@@H]4C[C@H](O)CC[C@]4(C)[C@H]3CC[C@]12C; InChIKey RUDATBOHQWOJDD-BSWAIDMHSA-M

Synonyms: 3alpha, 7alpha-dihydroxy-5beta-cholanic acid; 3alpha,7alpha-Dihydroxy-5beta-cholanic acid; 3alpha,7alpha-dihydroxy-5beta-cholan-24-oate; CDCA; Chenodeoxycholate; Chenodeoxycholic acid; chenic acid; chenodeoxycholate

KEGG C02528; MetaCyc CHENODEOXYCHOLATE, CPD-15189; ChEBI 36234

Formed in:
- H2O + Glycochenodeoxycholate <=> Glycine + Chenodiol (rxn02795, EC 3.5.1.24)
- H2O + Taurochenodeoxycholate <=> Taurine + Chenodiol (rxn02796, EC 3.5.1.24, 3.5.1.74)
- H2O + Chenodeoxycholoyl-CoA => CoA + H+ + Chenodiol (rxn14344, EC 3.1.2.27)
- H2O + Chenodeoxyglycocholate <=> Glycine + Chenodiol (rxn39439, EC 3.5.1.24)
- Chenodiol [inside] <=> Chenodiol [outside] (rxn40935)
- H2O + beta-D-glucosyl-(1->3)-O-chenodeoxycholate => D-Glucose + Chenodiol (rxn54449)
- H+ [outside] + Chenodiol [outside] <=> H+ [inside] + Chenodiol [outside] (rxn60751)
Consumed in:
- ATP + CoA + Chenodiol <=> PPi + AMP + Chenodeoxycholoyl-CoA (rxn02794, EC 6.2.1.7)
- FADH2 + Chenodiol => H2O + FAD + Lithocholate (rxn02797, EC 1.17.99.5)
- Chenodiol + UDP-D-galactopyranose <=> UDP + beta-D-galactosyl-chenodeoxycholate (rxn41720, EC 2.4.1.M19)
- NAD + Chenodiol <=> NADH + H+ + 3alpha-hydroxy-7-oxo-5beta-cholan-24-oate (rxn42818)
- NAD + Chenodiol <=> NADH + H+ + 7alpha-hydroxy-3-oxo-5beta-cholanate (rxn46201)
- NADP + Chenodiol <=> NADPH + H+ + 7alpha-hydroxy-3-oxo-5beta-cholanate (rxn47026)
- O2 + Chenodiol + reduced [NADPH--hemoprotein reductase] <=> H2O + H+ + alpha-Muricholate + oxidized [NADPH--hemoprotein reductase] (rxn53151)
- UDPglucuronate + Chenodiol <=> UDP + chenodeoxycholoyl-24-O-(beta-D-glucuronate) (rxn53385)
- Chenodiol + lithocholoyl-CoA <=> Lithocholate + Chenodeoxycholoyl-CoA (rxn53564)
- NADP + Chenodiol <=> NADPH + H+ + 3alpha-hydroxy-7-oxo-5beta-cholan-24-oate (rxn53575)
- Chenodiol + Dolichyl beta-D-glucosyl phosphate <=> H+ + Dolichyl phosphate + beta-D-glucosyl-(1->3)-O-chenodeoxycholate (rxn54612)
- Chenodiol + 1-O-n-octyl-beta-D-glucopyranoside <=> 1-Octanol + beta-D-glucosyl-(1->3)-O-chenodeoxycholate (rxn54613)
- O2 + Chenodiol + reduced [NADPH--hemoprotein reductase] <=> H2O + H+ + Cholate + oxidized [NADPH--hemoprotein reductase] (rxn55927)
- 3-phosphoadenylylsulfate + Chenodiol <=> Adenosine 3-5-bisphosphate + H+ + chenodeoxycholate 7-sulfate (rxn56346)
- O2 + Chenodiol + Reduced flavin <=> H2O + H+ + Cholate + Flavin (rxn58697)